# Peduoviridae DNA primase
KEGG ortholog K27334
